# COMMD4
Organism: Homo sapiens
Identifier: Q9H0A8
Protein name: COMM domain-containing protein 4

Regulation collected from pathway and interaction resources:
1. Binding partners, no direction known: CCDC22 [HINT, IntAct; PMID 23563313, 26496610, 33961781, 35271311, 37172566, 38459129]; CCDC93 [HINT, IntAct; PMID 25355947, 33961781, 35271311, 37172566, 38459129]; COMMD1 [HINT, HPRD, IntAct; PMID 15799966, 33961781, 35271311, 37172566, 38459129]; COMMD8 [HINT, HuRI, IntAct; PMID 33961781, 35271311, 37172566, 38459129, 32296183]

Intercellular roles and location: intracellular